laccase
KEGG ortholog K00421
Symbol: lccA
EC: 1.10.3.2

[Functional classification]
* KEGG Orthology (KO) > Not Included in Pathway or Brite > Unclassified: metabolism > Enzymes with EC numbers
* Enzymes > 1. Oxidoreductases > 1.10  Acting on diphenols and related substances as donors > 1.10.3  With oxygen as acceptor > 1.10.3.2  laccase

[Cross-references]
* COG: COG2132

[References]
* Uthandi S et al. LccA, an archaeal laccase secreted as a highly stable glycoprotein into the extracellular medium by Haloferax volcanii. Appl Environ Microbiol 76:733-43 (2010) doi:10.1128/AEM.01757-09
